Sct (MGI:MGI:99466)
GO-CAM causal activity model. Organism: Mus musculus.

Annotated activities:
- Sct acts causally upstream of or within visual learning [mutant phenotype: PMID 21159798]
- Sct acts causally upstream of or within neuronal stem cell population maintenance (acts on population of neural stem cell) [mutant phenotype: PMID 21159798]
- Sct acts causally upstream of or within negative regulation of neuron apoptotic process [mutant phenotype: PMID 21159798]
- Sct acts causally upstream of or within dentate gyrus development (results in development of dentate gyrus) [mutant phenotype: PMID 21159798]